EC 3.4.14.5: dipeptidyl-peptidase IV (BRENDA) (part 14 of 33)
Reaction: release of an N-terminal dipeptide, Xaa-Yaa-/-Zaa-, from a polypeptide, preferentially when Yaa is Pro, provided Zaa is neither Pro nor hydroxyproline
IC50 in Homo sapiens: 0.00037 mM for 3-(aminomethyl)-4-(2,4-dichlorophenyl)quinolin-2-amine (pH 8.0, 37°C) [Lu 2007]; 0.00052 mM for (2S,3S,11bS)-3-butyl-9,10-dimethoxy-1,2,3,4,6,7-hexahydro-11bH-pyrido[2,1-a]isoquinoline-2,11b-diamine (pH 8.0, 37°C) [Lu 2007]; 0.00071 mM for 1-(6-chloro-2-isobutyl-4-phenyl-3,4-dihydroquinolin-3-yl)methanamine (pH 8.0, 37°C) [Lu 2007]; 0.00051 mM for (R)-[4-[[2-[3-amino-4-(2,4,5-trifluorophenyl)butyryl]-3,4-dihydro-2H-pyrazole-3-carbonyl]amino]phenoxy]acetic acid [Jun 2008]; 0.00069 mM for (R)-[4-[[2-[3-amino-4-(2,4,5-trifluorophenyl)butyryl]-3,4-dihydro-2H-pyrazole-3-carbonyl]amino]phenoxy]acetic acid ethyl ester [Jun 2008]; 0.00071 mM for (R)-2-[3-amino-4-(2,4,5-trifluorophenyl)butyryl]-3,4-dihydro-2H-pyrazole-3-carboxylic acid benzyl ester [Jun 2008]; 0.00077 mM for (R)-4-([2-[3-amino-4-(2,4,5-trifluorophenyl)butyryl]-3,4-dihydro-2H-pyrazole-3-carbonyl]amino) benzoic acid ethyl ester [Jun 2008]; 0.0013 mM for (R)-2-[3-amino-4-(2,4,5-trifluorophenyl)butyryl]-3,4-dihydro-2H-pyrazole-3-carboxylic acid 4-amino benzyl amide [Jun 2008]; 0.0014 mM for (R)-2-[3-amino-4-(2,4,5-trifluorophenyl)butyryl]-3,4-dihydro-2H-pyrazole-3-carboxylic acid [Jun 2008]; 0.0014 mM for (R)-4-[([2-[3-amino-4-(2,4,5-trifluorophenyl)butyryl]-3,4-dihydro-2H-pyrazole-3-carbonyl]amino)methyl]benzoic acid [Jun 2008]; 0.0016 mM for (R)-2-[3-amino-4-(2,4,5-trifluorophenyl)butyryl]-3,4-dihydro-2H-pyrazole-3-carboxylic acid (4-morpholin-4-ylphenyl)amide [Jun 2008]; 0.0016 mM for (R)-2-[3-amino-4-(2,4,5-trifluorophenyl)butyryl]-3,4-dihydro-2H-pyrazole-3-carboxylic acid 4-ethoxycarbonyl phenyl ester [Jun 2008]; 0.0016 mM for (R)-2-[3-amino-4-(2,4,5-trifluorophenyl)butyryl]-3,4-dihydro-2H-pyrazole-3-carboxylic acid benzyl amide [Jun 2008]; 0.0016 mM for (R)-2-[3-amino-4-(2,4,5-trifluorophenyl)butyryl]-3,4-dihydro-2H-pyrazole-3-carboxylic acid phenyl amide [Jun 2008]; 0.0019 mM for (R)-2-[3-amino-4-(2,4,5-trifluorophenyl)butyryl]-3,4-dihydro-2H-pyrazole-3-carboxylic acid 4-methoxycarbonyl methyl phenyl ester [Jun 2008]; 0.0019 mM for (R)-[3-[[2-[3-amino-4-(2,4,5-trifluorophenyl)butyryl]-3,4-dihydro-2H-pyrazole-3-carbonyl]amino]phenoxy]acetic acid ethyl ester [Jun 2008]; 0.002 mM for (R)-[3-[([2-[3-amino-4-(2,4,5-trifluorophenyl)butyryl]-3,4-dihydro-2H-pyrazole-3-carbonyl]amino)methyl]phenoxy]acetic acid ethyl ester [Jun 2008]; 0.0021 mM for (R)-[4-[([2-[3-amino-4-(2,4,5-trifluorophenyl)butyryl]-3,4-dihydro-2H-pyrazole-3-carbonyl]amino)methyl]phenoxy]acetic acid ethyl ester [Jun 2008]
IC50 in Homo sapiens: 0.0022 mM for (R)-2-[3-amino-4-(2,4,5-trifluorophenyl)butyryl]-3,4-dihydro-2H-pyrazole-3-carboxylic acid phenyl ester [Jun 2008]; 0.0022 mM for (R)-[4-[[2-[3-amino-4-(2,4,5-trifluorophenyl)butyryl]-3,4-dihydro-2H-pyrazole-3-carbonyl]amino]phenoxy]-(R)-isopropyl acetic acid [Jun 2008]; 0.0025 mM for (R)-[4-[([2-[3-amino-4-(2,4,5-trifluorophenyl)butyryl]-3,4-dihydro-2H-pyrazole-3-carbonyl]amino)methyl]phenoxy]acetic acid [Jun 2008]; 0.0026 mM for (R)-[4-[[2-[3-amino-4-(2,4,5-trifluorophenyl)butyryl]-3,4-dihydro-2H-pyrazole-3-carbonyl]amino]phenoxy]-(S )-isopropyl acetic acid ethyl ester [Jun 2008]; 0.0027 mM for (R)-2-[3-amino-4-(2,4,5-trifluorophenyl)butyryl]-3,4-dihydro-2H-pyrazole-3-carboxylic acid 4-methoxycarbonyl benzyl ester [Jun 2008]; 0.0027 mM for (R)-[4-[[2-[3-amino-4-(2,4,5-trifluorophenyl)butyryl]-3,4-dihydro-2H-pyrazole-3-carbonyl]amino]phenoxy]-(S )-isopropyl acetic acid [Jun 2008]; 0.0028 mM for (R)-[3-[([2-[3-amino-4-(2,4,5-trifluorophenyl)butyryl]-3,4-dihydro-2H-pyrazole-3-carbonyl]amino)methyl]phenoxy]acetic acid [Jun 2008]; 0.003 mM for (R)-4-[([2-[3-amino-4-(2,4,5-trifluorophenyl)butyryl]-3,4-dihydro-2H-pyrazole-3-carbonyl]amino)methyl]benzoic acid methyl ester [Jun 2008]; 0.0031 mM for (R)-2-[3-amino-4-(2,4,5-trifluorophenyl)butyryl]-4-sulfamoyl benzyl amide [Jun 2008]; 0.0036 mM for (R)-[4-[[2-[3-amino-4-(2,4,5-trifluorophenyl)butyryl]-3,4-dihydro-2H-pyrazole-3-carbonyl]amino]phenoxy]-(R)-isopropyl acetic acid ethyl ester [Jun 2008]; 0.0037 mM for (R)-2-[3-amino-4-(2,4,5-trifluorophenyl)butyryl]-3,4-dihydro-2H-pyrazole-3-carboxylic acid (1H-benzoimidazol-2-ylmethyl)amide [Jun 2008]; 0.0043 mM for (R)-[3-[[2-[3-amino-4-(2,4,5-trifluorophenyl)butyryl]-3,4-dihydro-2H-pyrazole-3-carbonyl]amino]phenoxy]acetic acid [Jun 2008]; 0.0048 mM for (R)-[2-[[2-[3-amino-4-(2,4,5-trifluorophenyl)butyryl]-3,4-dihydro-2H-pyrazole-3-carbonyl]amino]phenoxy]acetic acid ethyl ester [Jun 2008]; 0.0056 mM for (R)-2-[3-amino-4-(2,4,5-trifluorophenyl)butyryl]-3,4-dihydro-2H-pyrazole-3-carboxylic acid amide [Jun 2008]; 0.0059 mM for (R)-4-([2-[3-amino-4-(2,4,5-trifluorophenyl)butyryl]-3,4-dihydro-2H-pyrazole-3-carbonyl]amino)benzoic acid [Jun 2008]; 0.0074 mM for (R)-2-[3-amino-4-(2,4,5-trifluorophenyl)butyryl]-3,4-dihydro-2H-pyrazole-3-carboxylic acid(pyridin-2-ylmethyl)amide [Jun 2008]; 0.0085 mM for (R)-[2-[[2-[3-amino-4-(2,4,5-trifluorophenyl)butyryl]-3,4-dihydro-2H-pyrazole-3-carbonyl]amino]phenoxy]acetic acid [Jun 2008]; 0.0089 mM for (R)-4-([2-[3-amino-4-(2,4,5-trifluorophenyl)butyryl]-3,4-dihydro-2H-pyrazole-3-carbonyl]amino)benzenesulfonic acid [Jun 2008]
IC50 in Homo sapiens: 0.0091 mM for (R)-2-[3-amino-4-(2,4,5-trifluorophenyl)butyryl]-3,4-dihydro-2H-pyrazole-3-carboxylic acid (4-sulfamoyl phenyl)amide [Jun 2008]; 0.0001 mM for 3-but-2-ynyl-5-methyl-2-piperazin-1-yl-3,5-dihydro-4H-imidazo[4,5-d]pyridazin-4-one tosylate (plasma enzyme) [Yasuda 2006]; 0.00013 mM for 3-but-2-ynyl-5-methyl-2-piperazin-1-yl-3,5-dihydro-4H-imidazo[4,5-d]pyridazin-4-one tosylate (recombinant enzyme) [Yasuda 2006]; 0.214 mM for 4-nitrobenzyl[(5S)-5-amino-6-oxo-6-(1-pyrrolidinyl)hexyl]carbamate (recombinant enzyme) [Yasuda 2006]; 0.44 mM for Val-pyrrolidide (recombinant enzyme) [Yasuda 2006]; 0.000527 mM for 1-[3-[2-[2-cyano-(S)-pyrrolidin-1-yl]-2-oxoethylamino]-1-oxopropyl]-4-[benzothiazol-2-yl]piperazine [Tsu 2006]; 0.00000054 mM for (2S)-1-[(2R)-2-(dihydroxyboranyl)pyrrolidin-1-yl]-1-oxopropan-2-aminium (pH 2) [Lai 2007]; 0.0000016 mM for L-Val-L-boroPro (pH 2) [Lai 2007]; 0.0000042 mM for (3R)-1-[(1R)-1-(dihydroxyboranyl)ethyl]-2-oxopyrrolidin-3-aminium (pH 8) [Lai 2007]; 0.0000053 mM for (3R)-1-[(1R)-1-(dihydroxyboranyl)ethyl]-2-oxopyrrolidin-3-aminium (pH 2) [Lai 2007]; 0.00046 mM for (3S)-1-[(1R)-1-(dihydroxyboranyl)ethyl]-2-oxopyrrolidin-3-aminium (pH 8) [Lai 2007]; 0.00048 mM for (3S)-1-[(1R)-1-(dihydroxyboranyl)ethyl]-2-oxopyrrolidin-3-aminium (pH 2) [Lai 2007]; 0.0012 mM for L-Val-L-boroPro (pH 8) [Lai 2007]; 0.0014 mM for (2S)-1-[(2R)-2-(dihydroxyboranyl)pyrrolidin-1-yl]-1-oxopropan-2-aminium (pH 8) [Lai 2007]; 0.0023 mM for D-Val-L-boroPro (pH 2) [Lai 2007]; 0.021 mM for (2R)-1-[(2R)-2-(dihydroxyboranyl)pyrrolidin-1-yl]-1-oxopropan-2-aminium (pH 2) [Lai 2007]; 0.0000000003 mM for (2S)-2-(4-[[([(4R)-3-[(3R)-3-amino-4-(2,5-difluorophenyl)butanoyl]-1,3-thiazolidin-4-yl]carbonyl)amino]methyl]phenyl)-3-methylbutanoic acid [Pissurlenkar 2007]; 0.00000000048 mM for (2S)-2-[4-[([1-[(3S)-3-amino-4-(2,5-difluorophenyl)butanoyl]-L-prolyl]amino)methyl]phenoxy]-3-methylbutanoic acid [Pissurlenkar 2007]; 0.00000000083 mM for (2S)-2-(4-[[(1-[(3S)-3-amino-4-[2-fluoro-4-(trifluoromethyl)phenyl]butanoyl]-L-prolyl)amino]methyl]phenoxy)-3-methylbutanoic acid [Pissurlenkar 2007]; 0.0000000016 mM for (2S)-2-[4-[([1-[(3S)-3-amino-4-(3,4-difluorophenyl)butanoyl]-L-prolyl]amino)methyl]phenoxy]-3-methylbutanoic acid [Pissurlenkar 2007]; 0.0000000016 mM for (2S)-2-[4-[([1-[(3S)-3-amino-4-(5-chloro-2-fluorophenyl)butanoyl]-L-prolyl]amino)methyl]phenoxy]-3-methylbutanoic acid [Pissurlenkar 2007]; 0.0000000017 mM for (2S)-2-[4-[([1-[(3S)-3-amino-4-(2-chloro-4-fluorophenyl)butanoyl]-L-prolyl]amino)methyl]phenoxy]-3-methylbutanoic acid [Pissurlenkar 2007]
IC50 in Homo sapiens: 0.0000000018 mM for (2S)-2-[4-[([1-[(3S)-3-amino-4-(2-fluorophenyl)butanoyl]-L-prolyl]amino)methyl]phenoxy]-3-methylbutanoic acid [Pissurlenkar 2007]; 0.0000000022 mM for (2S,3S)-3-amino-4-[(3S)-3-fluoropyrrolidin-1-yl]-N,N-dimethyl-4-oxo-2-[3'-(2H-tetrazol-2-yl)biphenyl-4-yl]butanamide [Pissurlenkar 2007]; 0.000000003 mM for 3-(4'-[(1S,2S)-2-amino-3-[(3S)-3-fluoropyrrolidin-1-yl]-1-methyl-3-oxopropyl]biphenyl-3-yl)-1,2,4-oxadiazolidin-5-one [Pissurlenkar 2007]; 0.000000006 mM for (2S,3S)-1-[(3S)-3-fluoropyrrolidin-1-yl]-1-oxo-3-[3'-(1H-tetrazol-5-yl)biphenyl-4-yl]butan-2-amine [Pissurlenkar 2007]; 0.0000000066 mM for (2S,3S)-3-amino-2-(4'-fluorobiphenyl-4-yl)-4-[(3S)-3-fluoropyrrolidin-1-yl]-4-oxobutanoic acid [Pissurlenkar 2007]; 0.0000000074 mM for (2S,3S)-3-amino-2-(4'-fluorobiphenyl-4-yl)-N,N-dimethyl-4-oxo-4-pyrrolidin-1-ylbutanamide [Pissurlenkar 2007]; 0.0000000081 mM for (2S)-2-[4-[([1-[(3S)-3-amino-4-(pentafluorophenyl)butanoyl]-L-prolyl]amino)methyl]phenoxy]-3-methylbutanoic acid [Pissurlenkar 2007]; 0.0000000091 mM for (2S,3S)-3-(4'-fluorobiphenyl-4-yl)-1-[(3S)-3-fluoropyrrolidin-1-yl]-1,4-dioxo-4-pyrrolidin-1-ylbutan-2-amine [Pissurlenkar 2007]; 0.0000000091 mM for (2S,3S)-3-amino-2-(4'-fluorobiphenyl-4-yl)-N,N-dimethyl-4-oxo-4-(1,3-thiazolidin-3-yl)butanamide [Pissurlenkar 2007]; 0.0000000095 mM for (2S)-2-(4-[[(1-[(3S)-3-amino-4-[2,5-difluoro-4-(trifluoromethyl)phenyl]butanoyl]-L-prolyl)amino]methyl]phenoxy)-3-methylbutanoic acid [Pissurlenkar 2007]; 0.000000011 mM for (2S,3S)-3-amino-N-(3,4-dihydro-2H-tetrazol-2-yl)-2-(4'-fluorobiphenyl-4-yl)-4-[(3S)-3-fluoropyrrolidin-1-yl]-4-oxobutanamide [Pissurlenkar 2007]; 0.000000012 mM for (2S)-2-[4-[([1-[(3S)-3-amino-4-(2-fluorophenyl)butanoyl]-L-prolyl]amino)methyl]phenoxy]propanoic acid [Pissurlenkar 2007]; 0.000000012 mM for (2S)-2-(4-[[(1-[(3S)-3-amino-4-[2-fluoro-5-(trifluoromethyl)phenyl]butanoyl]-L-prolyl)amino]methyl]phenoxy)-3-methylbutanoic acid [Pissurlenkar 2007]; 0.000000012 mM for (2S,3S)-3-amino-2-(4'-fluorobiphenyl-4-yl)-4-[(3S)-3-fluoropyrrolidin-1-yl]-N,N-dimethyl-4-oxobutanamide [Pissurlenkar 2007]; 0.000000013 mM for (2S)-2-[4-[([1-[(3R)-3-amino-4-(2-fluorophenyl)butanoyl]-L-prolyl]amino)methyl]phenoxy]-3-methylbutanoic acid [Pissurlenkar 2007]; 0.000000013 mM for (2S,3S)-3-amino-2-(2',4'-difluorobiphenyl-4-yl)-4-[(3S)-3-fluoropyrrolidin-1-yl]-N,N-dimethyl-4-oxobutanamide [Pissurlenkar 2007]; 0.000000017 mM for (2S,3S)-3-amino-4-(3-fluoroazetidin-1-yl)-2-(4'-fluorobiphenyl-4-yl)-N,N-dimethyl-4-oxobutanamide [Pissurlenkar 2007]
IC50 in Homo sapiens: 0.000000018 mM for (2S)-2-[4-[([1-[(3S)-3-amino-4-phenylbutanoyl]-L-prolyl]amino)methyl]phenoxy]-3-methylbutanoic acid [Pissurlenkar 2007]; 0.000000019 mM for (2S,3S)-3-amino-4-[(3S)-3-fluoropyrrolidin-1-yl]-N,N-dimethyl-4-oxo-2-(4-pyridin-3-ylphenyl)butanamide [Pissurlenkar 2007]; 0.00000002 mM for (2S,3S)-3-amino-4-[(3S)-3-fluoropyrrolidin-1-yl]-N,N-dimethyl-4-oxo-2-(4-pyridin-4-ylphenyl)butanamide [Pissurlenkar 2007]; 0.00000002 mM for (2S,3S)-3-amino-N-ethyl-2-(4'-fluorobiphenyl-4-yl)-4-[(3S)-3-fluoropyrrolidin-1-yl]-N-methyl-4-oxobutanamide [Pissurlenkar 2007]; 0.000000021 mM for (2S,3S)-3-amino-2-(3',4'-difluorobiphenyl-4-yl)-4-[(3S)-3-fluoropyrrolidin-1-yl]-N,N-dimethyl-4-oxobutanamide [Pissurlenkar 2007]; 0.000000021 mM for (2S,3S)-3-amino-4-[(3S)-3-fluoropyrrolidin-1-yl]-N,N-dimethyl-2-[3'-(methylsulfonyl)biphenyl-4-yl]-4-oxobutanamide [Pissurlenkar 2007]; 0.000000027 mM for (2S,3S)-3-amino-4-(3,3-difluoropyrrolidin-1-yl)-2-(4'-fluorobiphenyl-4-yl)-N,N-dimethyl-4-oxobutanamide [Pissurlenkar 2007]; 0.000000027 mM for N-(4'-[(1S,2S)-2-amino-3-[(3S)-3-fluoropyrrolidin-1-yl]-1-methyl-3-oxopropyl]biphenyl-3-yl)-1,1,1-trifluoromethanesulfonamide [Pissurlenkar 2007]; 0.000000029 mM for (2S,3S)-3-amino-4-(3,3-difluoroazetidin-1-yl)-2-(4'-fluorobiphenyl-4-yl)-N,N-dimethyl-4-oxobutanamide [Pissurlenkar 2007]; 0.00000003 mM for (2S,3S)-3-amino-2-(4'-fluorobiphenyl-4-yl)-4-[(3R)-3-fluoropyrrolidin-1-yl]-N,N-dimethyl-4-oxobutanamide [Pissurlenkar 2007]; 0.000000033 mM for (2S)-2-[4-[([1-[(3S)-3-amino-4-(5-fluoro-2-methylphenyl)butanoyl]-L-prolyl]amino)methyl]phenoxy]-3-methylbutanoic acid [Pissurlenkar 2007]; 0.000000037 mM for (2S,3S)-3-(2',4'-difluorobiphenyl-4-yl)-1-[(3S)-3-fluoropyrrolidin-1-yl]-1-oxobutan-2-amine [Pissurlenkar 2007]; 0.000000037 mM for (2S,3S)-3-amino-2-(4'-fluorobiphenyl-4-yl)-4-[(3S)-3-fluoropyrrolidin-1-yl]-N-methyl-4-oxobutanamide [Pissurlenkar 2007]; 0.000000037 mM for (4-[[([(4R)-3-[(3R)-3-amino-4-(2-fluorophenyl)butanoyl]-1,3-thiazolidin-4-yl]carbonyl)amino]methyl]phenyl)acetic acid [Pissurlenkar 2007]; 0.000000039 mM for 1-[(3S)-3-amino-4-(2-fluorophenyl)butanoyl]-N-[4-(2,3-dihydro-1H-tetrazol-5-yl)butyl]-L-prolinamide [Pissurlenkar 2007]; 0.000000043 mM for (2S,3S)-3-amino-2-(3'-ethynylbiphenyl-4-yl)-4-[(3S)-3-fluoropyrrolidin-1-yl]-N,N-dimethyl-4-oxobutanamide [Pissurlenkar 2007]; 0.000000044 mM for (2S,3S)-4-azetidin-1-yl-3-(4'-fluorobiphenyl-4-yl)-1-[(3S)-3-fluoropyrrolidin-1-yl]-1,4-dioxobutan-2-amine [Pissurlenkar 2007]
IC50 in Homo sapiens: 0.000000045 mM for (2S,3S)-3-amino-2-(4'-fluorobiphenyl-4-yl)-4-[(3S)-3-fluoropyrrolidin-1-yl]-N-methoxy-N-methyl-4-oxobutanamide [Pissurlenkar 2007]; 0.000000054 mM for [4-[([1-[(3S)-3-amino-4-(2-fluorophenyl)butanoyl]-L-prolyl]amino)methyl]phenyl]acetic acid [Pissurlenkar 2007]; 0.000000056 mM for (2S,3S)-3-amino-2-(2',5'-difluorobiphenyl-4-yl)-4-[(3S)-3-fluoropyrrolidin-1-yl]-N,N-dimethyl-4-oxobutanamide [Pissurlenkar 2007]; 0.000000056 mM for 4'-[(1S,2S)-2-amino-3-[(3S)-3-fluoropyrrolidin-1-yl]-1-methyl-3-oxopropyl]biphenyl-3-carboxylic acid [Pissurlenkar 2007]; 0.000000059 mM for (2S,3S)-3-amino-N,N-diethyl-2-(4'-fluorobiphenyl-4-yl)-4-[(3S)-3-fluoropyrrolidin-1-yl]-4-oxobutanamide [Pissurlenkar 2007]; 0.00000006 mM for (2S,3S)-3-(3',4'-difluorobiphenyl-4-yl)-1-[(3S)-3-fluoropyrrolidin-1-yl]-1-oxobutan-2-amine [Pissurlenkar 2007]; 0.000000065 mM for (2S,3S)-3-(4'-fluorobiphenyl-4-yl)-1-[(3S)-3-fluoropyrrolidin-1-yl]-1-oxobutan-2-amine [Pissurlenkar 2007]; 0.000000068 mM for (2S,3S)-3-amino-2-(4'-fluorobiphenyl-4-yl)-4-[(3S)-3-fluoropyrrolidin-1-yl]-N',N'-dimethyl-4-oxobutanehydrazide [Pissurlenkar 2007]; 0.000000069 mM for (2S,3S)-1-[(3S)-3-fluoropyrrolidin-1-yl]-3-[3'-(1,3,4-oxadiazol-2-yl)biphenyl-4-yl]-1-oxobutan-2-amine [Pissurlenkar 2007]; 0.000000071 mM for (2S,3S)-3-amino-N-cyclopropyl-2-(4'-fluorobiphenyl-4-yl)-4-[(3S)-3-fluoropyrrolidin-1-yl]-4-oxobutanamide [Pissurlenkar 2007]; 0.000000074 mM for [4-[([1-[(3S)-3-amino-4-(3,4-difluorophenyl)butanoyl]-L-prolyl]amino)methyl]phenyl]acetic acid [Pissurlenkar 2007]; 0.000000076 mM for ethyl 4'-[(1S,2S)-2-amino-3-[(3S)-3-fluoropyrrolidin-1-yl]-1-methyl-3-oxopropyl]biphenyl-3-carboxylate [Pissurlenkar 2007]; 0.000000081 mM for (2S)-2-[4-[([1-[(3S)-3-amino-4-(2-fluorophenyl)butanoyl]-L-prolyl]amino)methyl]phenoxy]propanoic acid [Pissurlenkar 2007]; 0.000000085 mM for (2S,3S)-3-(2'-chlorobiphenyl-4-yl)-1-[(3S)-3-fluoropyrrolidin-1-yl]-1-oxobutan-2-amine [Pissurlenkar 2007]; 0.000000087 mM for methyl (4-[[([(4R)-3-[(3R)-3-amino-4-(2-fluorophenyl)butanoyl]-1,3-thiazolidin-4-yl]carbonyl)amino]methyl]phenyl)acetate [Pissurlenkar 2007]; 0.000000093 mM for (2S,3S)-3-amino-2-(4'-fluorobiphenyl-4-yl)-4-[(3S)-3-fluoropyrrolidin-1-yl]-N-(2-hydroxyethyl)-4-oxobutanamide [Pissurlenkar 2007]; 0.000000095 mM for 5-(4'-[(1S,2S)-2-amino-3-[(3S)-3-fluoropyrrolidin-1-yl]-1-methyl-3-oxopropyl]biphenyl-4-yl)-1,2,4-triazolidin-3-one [Pissurlenkar 2007]; 0.000000098 mM for (2S,3S)-1-[(3S)-3-fluoropyrrolidin-1-yl]-1-oxo-3-[3'-(1H-1,2,4-triazol-3-yl)biphenyl-4-yl]butan-2-amine [Pissurlenkar 2007]
IC50 in Homo sapiens: 0.0000001 mM for 4'-[(1S,2S)-2-amino-3-[(3S)-3-fluoropyrrolidin-1-yl]-1-methyl-3-oxopropyl]biphenyl-3-carboxamide [Pissurlenkar 2007]; 0.0000001 mM for (2S,3S)-3-(2'-fluorobiphenyl-4-yl)-1-[(3S)-3-fluoropyrrolidin-1-yl]-1-oxobutan-2-amine [Pissurlenkar 2007]; 0.0000001 mM for (2S,3S)-3-amino-2-(4'-fluorobiphenyl-4-yl)-4-[(3S)-3-fluoropyrrolidin-1-yl]-N-(1-methylethyl)-4-oxobutanamide [Pissurlenkar 2007]; 0.0000001 mM for (2S,3S)-3-amino-4-aziridin-1-yl-2-(4'-fluorobiphenyl-4-yl)-N,N-dimethyl-4-oxobutanamide [Pissurlenkar 2007]; 0.00000011 mM for (2S,3S)-1-[(3S)-3-fluoropyrrolidin-1-yl]-3-(2'-methoxybiphenyl-4-yl)-1-oxobutan-2-amine [Pissurlenkar 2007]; 0.00000011 mM for (2S,3S)-1-[(3S)-3-fluoropyrrolidin-1-yl]-3-[3'-(methylsulfonyl)biphenyl-4-yl]-1-oxobutan-2-amine [Pissurlenkar 2007]; 0.00000011 mM for (2S,3S)-3-amino-2-(4'-fluorobiphenyl-4-yl)-4-[(3S)-3-fluoropyrrolidin-1-yl]-4-oxobutanamide [Pissurlenkar 2007]; 0.00000011 mM for (2S,3S)-3-amino-N-ethyl-2-(4'-fluorobiphenyl-4-yl)-4-[(3S)-3-fluoropyrrolidin-1-yl]-4-oxobutanamide [Pissurlenkar 2007]; 0.00000011 mM for 4-(4'-[(1S,2S)-2-amino-3-[(3S)-3-fluoropyrrolidin-1-yl]-1-methyl-3-oxopropyl]biphenyl-3-yl)-1,3-dihydro-2H-imidazol-2-one [Pissurlenkar 2007]; 0.00000012 mM for (2R)-4-oxo-4-(1,3-thiazolidin-3-yl)-1-(3,4,5-trifluorophenyl)butan-2-amine [Pissurlenkar 2007]; 0.00000012 mM for (2S,3S)-3-biphenyl-4-yl-1-[(3S)-3-fluoropyrrolidin-1-yl]-1-oxobutan-2-amine [Pissurlenkar 2007]; 0.00000012 mM for [4-[([1-[(3S)-3-amino-4-(2-fluorophenyl)butanoyl]-L-prolyl]amino)methyl]phenoxy]acetic acid [Pissurlenkar 2007]; 0.00000013 mM for (2S,3S)-1-[(3S)-3-fluoropyrrolidin-1-yl]-1-oxo-3-[2'-(trifluoromethyl)biphenyl-4-yl]butan-2-amine [Pissurlenkar 2007]; 0.00000013 mM for (2S,3S)-1-[(3S)-3-fluoropyrrolidin-1-yl]-3-(4'-methoxybiphenyl-4-yl)-1-oxobutan-2-amine [Pissurlenkar 2007]; 0.00000014 mM for (2S,3S)-1-[(3S)-3-fluoropyrrolidin-1-yl]-1-oxo-3-[3'-(1H-tetrazol-1-yl)biphenyl-4-yl]butan-2-amine [Pissurlenkar 2007]; 0.00000014 mM for (2S,3S)-3-[3'-(5-cyclopropyl-2,3-dihydro-1,2,4-oxadiazol-3-yl)biphenyl-4-yl]-1-[(3S)-3-fluoropyrrolidin-1-yl]-1-oxobutan-2-amine [Pissurlenkar 2007]; 0.00000014 mM for 4'-[(1S,2S)-2-amino-3-[(3S)-3-fluoropyrrolidin-1-yl]-1-methyl-3-oxopropyl]biphenyl-3-sulfonamide [Pissurlenkar 2007]; 0.00000015 mM for (2S,3S)-1-[(3S)-3-fluoropyrrolidin-1-yl]-3-(2'-methylbiphenyl-4-yl)-1-oxobutan-2-amine [Pissurlenkar 2007]; 0.00000015 mM for (2S,3S)-3-(2',5'-difluorobiphenyl-4-yl)-1-[(3S)-3-fluoropyrrolidin-1-yl]-1-oxobutan-2-amine [Pissurlenkar 2007]
IC50 in Homo sapiens: 0.00000015 mM for N-(4'-[(1S,2S)-2-amino-3-[(3S)-3-fluoropyrrolidin-1-yl]-1-methyl-3-oxopropyl]biphenyl-3-yl)methanesulfonamide [Pissurlenkar 2007]; 0.00000016 mM for (4-[[([(4R)-3-[(3R)-3-amino-4-phenylbutanoyl]-1,3-thiazolidin-4-yl]carbonyl)amino]methyl]phenyl)acetic acid [Pissurlenkar 2007]; 0.00000017 mM for methyl 4-[([1-[(3S)-3-amino-4-(2-fluorophenyl)butanoyl]-L-prolyl]amino)methyl]benzoate [Pissurlenkar 2007]; 0.00000019 mM for (1S,2S)-1-(4'-fluorobiphenyl-4-yl)-3-[(3S)-3-fluoropyrrolidin-1-yl]-3-oxo-1-(1H-tetrazol-1-yl)propan-2-amine [Pissurlenkar 2007]; 0.00000022 mM for methyl (2S,3S)-3-amino-2-(4'-fluorobiphenyl-4-yl)-4-[(3S)-3-fluoropyrrolidin-1-yl]-4-oxobutanoate [Pissurlenkar 2007]; 0.00000023 mM for (2S,3S)-3-amino-4-(1,1-dioxido-1,3-thiazolidin-3-yl)-2-(4'-fluorobiphenyl-4-yl)-N,N-dimethyl-4-oxobutanamide [Pissurlenkar 2007]; 0.00000024 mM for (2S,3S)-3-(3',5'-difluorobiphenyl-4-yl)-1-[(3S)-3-fluoropyrrolidin-1-yl]-1-oxobutan-2-amine [Pissurlenkar 2007]; 0.00000025 mM for (2S,3S)-3-(4-bromophenyl)-1-[(3S)-3-fluoropyrrolidin-1-yl]-1-oxobutan-2-amine [Pissurlenkar 2007]; 0.00000027 mM for (2R)-1-(2,5-difluorophenyl)-4-oxo-4-(1,3-thiazolidin-3-yl)butan-2-amine [Pissurlenkar 2007]; 0.00000028 mM for (2S,3S)-3-(4-fluorophenyl)-1-[(3S)-3-fluoropyrrolidin-1-yl]-1-oxobutan-2-amine [Pissurlenkar 2007]; 0.0000003 mM for (2S)-2-(4-[[(1-[(3S)-3-amino-4-[2-fluoro-5-(trifluoromethoxy)phenyl]butanoyl]-L-prolyl)amino]methyl]phenoxy)-3-methylbutanoic acid [Pissurlenkar 2007]; 0.00000036 mM for (2S,3S)-1-[(3S)-3-fluoropyrrolidin-1-yl]-3-[4-(methylthio)phenyl]-1-oxobutan-2-amine [Pissurlenkar 2007]; 0.00000037 mM for 4'-[(1S,2S)-2-amino-3-[(3S)-3-fluoropyrrolidin-1-yl]-1-methyl-3-oxopropyl]biphenyl-4-carboxylic acid [Pissurlenkar 2007]; 0.00000039 mM for (2S,3S)-1-[(3S)-3-fluoropyrrolidin-1-yl]-3-(4'-methylbiphenyl-4-yl)-1-oxobutan-2-amine [Pissurlenkar 2007]; 0.00000039 mM for (2S,3S)-3-amino-2-(4'-fluorobiphenyl-4-yl)-4-[(3S)-3-fluoropyrrolidin-1-yl]-4-oxobutan-1-ol [Pissurlenkar 2007]; 0.00000042 mM for (2S,3S)-1-[(3S)-3-fluoropyrrolidin-1-yl]-3-[4'-(methylsulfonyl)biphenyl-4-yl]-1-oxobutan-2-amine [Pissurlenkar 2007]; 0.00000044 mM for ethyl 4'-[(1S,2S)-2-amino-3-[(3S)-3-fluoropyrrolidin-1-yl]-1-methyl-3-oxopropyl]biphenyl-4-carboxylate [Pissurlenkar 2007]; 0.00000048 mM for (2S,3S)-3-(4-chloro-2-fluorophenyl)-1-[(3S)-3-fluoropyrrolidin-1-yl]-1-oxobutan-2-amine [Pissurlenkar 2007]; 0.00000051 mM for (2S,3S)-1-[(3S)-3-fluoropyrrolidin-1-yl]-1-oxo-3-[4'-(trifluoromethyl)biphenyl-4-yl]butan-2-amine [Pissurlenkar 2007]
IC50 in Homo sapiens: 0.00000051 mM for [4-[([1-[(3S)-3-amino-4-phenylbutanoyl]-L-prolyl]amino)methyl]phenyl]acetic acid [Pissurlenkar 2007]; 0.00000052 mM for (2S,3S)-3-amino-2-(4'-fluorobiphenyl-4-yl)-N,N-dimethyl-4-morpholin-4-yl-4-oxobutanamide [Pissurlenkar 2007]; 0.00000054 mM for 1-[(3S)-3-amino-4-(2-fluorophenyl)butanoyl]-N-benzyl-L-prolinamide [Pissurlenkar 2007]; 0.00000055 mM for (2S,3S)-3-amino-2-(4'-fluorobiphenyl-4-yl)-N,N-dimethyl-4-oxo-4-piperidin-1-ylbutanamide [Pissurlenkar 2007]; 0.00000059 mM for (2R)-1-(2,4-difluorophenyl)-4-oxo-4-(1,3-thiazolidin-3-yl)butan-2-amine [Pissurlenkar 2007]; 0.0000006 mM for (2S,3S)-1-[(3S)-3-fluoropyrrolidin-1-yl]-1-oxo-3-[4-(trifluoromethyl)phenyl]butan-2-amine [Pissurlenkar 2007]; 0.00000071 mM for N-(4'-[(1S,2S)-2-amino-3-[(3S)-3-fluoropyrrolidin-1-yl]-1-methyl-3-oxopropyl]biphenyl-4-yl)methanesulfonamide [Pissurlenkar 2007]; 0.00000072 mM for 1-[(3S)-3-amino-4-(2-fluorophenyl)butanoyl]-N-[4-(trifluoromethyl)benzyl]-L-prolinamide [Pissurlenkar 2007]; 0.00000078 mM for (2S,3S)-1-[(3S)-3-fluoropyrrolidin-1-yl]-3-(4-methoxyphenyl)-1-oxobutan-2-amine [Pissurlenkar 2007]; 0.00000093 mM for (2R)-1-(2-fluorophenyl)-4-oxo-4-(1,3-thiazolidin-3-yl)butan-2-amine [Pissurlenkar 2007]; 0.00000098 mM for (2R)-1-(2-methylphenyl)-4-oxo-4-(1,3-thiazolidin-3-yl)butan-2-amine [Pissurlenkar 2007]; 0.00000098 mM for (2S)-3-(4'-fluorobiphenyl-4-yl)-1-[(3S)-3-fluoropyrrolidin-1-yl]-1-oxopropan-2-amine [Pissurlenkar 2007]; 0.0000011 mM for (2S,3S)-3-(2-fluorophenyl)-1-[(3S)-3-fluoropyrrolidin-1-yl]-1-oxobutan-2-amine [Pissurlenkar 2007]; 0.0000011 mM for (2S,3S)-3-(3,4-difluorophenyl)-1-[(3S)-3-fluoropyrrolidin-1-yl]-1-oxobutan-2-amine [Pissurlenkar 2007]; 0.0000011 mM for (2S,3S)-3-(3-chlorophenyl)-1-[(3S)-3-fluoropyrrolidin-1-yl]-1-oxobutan-2-amine [Pissurlenkar 2007]; 0.0000012 mM for [2-[([1-[(3S)-3-amino-4-phenylbutanoyl]-L-prolyl]amino)methyl]phenyl]acetic acid [Pissurlenkar 2007]; 0.0000012 mM for [3-[([1-[(3S)-3-amino-4-phenylbutanoyl]-L-prolyl]amino)methyl]phenyl]acetic acid [Pissurlenkar 2007]; 0.0000014 mM for (2S,3S)-1-[(3S)-3-fluoropyrrolidin-1-yl]-1-oxo-3-phenylbutan-2-amine [Pissurlenkar 2007]; 0.0000015 mM for (2R)-1-(4-nitrophenyl)-4-oxo-4-(1,3-thiazolidin-3-yl)butan-2-amine [Pissurlenkar 2007]; 0.0000016 mM for (2R,3S)-2-(4'-fluorobiphenyl-4-yl)-4-[(3S)-3-fluoropyrrolidin-1-yl]-N1,N1-dimethyl-4-oxobutane-1,3-diamine [Pissurlenkar 2007]; 0.0000016 mM for 1-[(3S)-3-amino-4-(2-fluorophenyl)butanoyl]-N-[4-(1H-1,2,3-triazol-4-yl)butyl]-L-prolinamide [Pissurlenkar 2007]
IC50 in Homo sapiens: 0.0000017 mM for (2R)-1-(3,4-difluorophenyl)-4-oxo-4-(1,3-thiazolidin-3-yl)butan-2-amine [Pissurlenkar 2007]; 0.000002 mM for (2R)-1-(3,4-dichlorophenyl)-4-oxo-4-(1,3-thiazolidin-3-yl)butan-2-amine [Pissurlenkar 2007]; 0.000002 mM for (2R)-1-(3-fluorophenyl)-4-oxo-4-(1,3-thiazolidin-3-yl)butan-2-amine [Pissurlenkar 2007]; 0.000002 mM for (2S,3S)-3-(2-fluorobiphenyl-4-yl)-1-[(3S)-3-fluoropyrrolidin-1-yl]-1-oxobutan-2-amine [Pissurlenkar 2007]; 0.0000022 mM for (2R)-4-oxo-4-(1,3-thiazolidin-3-yl)-1-[2-(trifluoromethyl)phenyl]butan-2-amine [Pissurlenkar 2007]; 0.0000025 mM for 2-[(2R)-2-amino-4-oxo-4-(1,3-thiazolidin-3-yl)butyl]benzonitrile [Pissurlenkar 2007]; 0.0000028 mM for (2S,3S)-3-(3-chloro-4-fluorophenyl)-1-[(3S)-3-fluoropyrrolidin-1-yl]-1-oxobutan-2-amine [Pissurlenkar 2007]; 0.000003 mM for (2R)-1-(4-chlorophenyl)-4-oxo-4-(1,3-thiazolidin-3-yl)butan-2-amine [Pissurlenkar 2007]; 0.000003 mM for (2R)-4-oxo-1-phenyl-4-(1,3-thiazolidin-3-yl)butan-2-amine [Pissurlenkar 2007]; 0.0000031 mM for (2R)-1-(4-fluorophenyl)-4-oxo-4-(1,3-thiazolidin-3-yl)butan-2-amine [Pissurlenkar 2007]; 0.0000033 mM for [3-[([1-[(2S)-2-amino-2-cyclohexylacetyl]-L-prolyl]amino)methyl]phenyl]acetic acid [Pissurlenkar 2007]; 0.0000035 mM for (2S,3S)-3-(4'-fluorobiphenyl-4-yl)-1-[(3S)-3-fluoropyrrolidin-1-yl]-1-oxo-5-pyrrolidin-1-ylpentan-2-amine [Pissurlenkar 2007]; 0.0000036 mM for (2R)-4-oxo-4-(1,3-thiazolidin-3-yl)-1-[3-(trifluoromethyl)phenyl]butan-2-amine [Pissurlenkar 2007]; 0.0000036 mM for methyl 4-[(1S,2S)-2-amino-3-[(3S)-3-fluoropyrrolidin-1-yl]-1-methyl-3-oxopropyl]benzenesulfinate [Pissurlenkar 2007]; 0.0000036 mM for [2-[([1-[(2S)-2-amino-2-cyclohexylacetyl]-L-prolyl]amino)methyl]phenyl]acetic acid [Pissurlenkar 2007]; 0.0000037 mM for (2S,3S)-3-(3,5-difluorophenyl)-1-[(3S)-3-fluoropyrrolidin-1-yl]-1-oxobutan-2-amine [Pissurlenkar 2007]; 0.0000037 mM for (2S,3S)-3-(3-fluorophenyl)-1-[(3S)-3-fluoropyrrolidin-1-yl]-1-oxobutan-2-amine [Pissurlenkar 2007]; 0.0000042 mM for (2S,3S)-3-(2,4-difluorophenyl)-1-[(3S)-3-fluoropyrrolidin-1-yl]-1-oxobutan-2-amine [Pissurlenkar 2007]; 0.0000042 mM for 4-[([1-[(2S)-2-amino-2-cyclohexylacetyl]-L-prolyl]amino)methyl]benzoic acid [Pissurlenkar 2007]; 0.0000072 mM for (2S)-2-[2-[([1-[(2S)-2-amino-2-cyclohexylacetyl]-L-prolyl]amino)methyl]phenoxy]-3-methylbutanoic acid [Pissurlenkar 2007]; 0.0000078 mM for (2R)-4-oxo-4-(1,3-thiazolidin-3-yl)-1-[4-(trifluoromethyl)phenyl]butan-2-amine [Pissurlenkar 2007]; 0.0000089 mM for 3-[(2R)-2-amino-4-oxo-4-(1,3-thiazolidin-3-yl)butyl]benzonitrile [Pissurlenkar 2007]
IC50 in Homo sapiens: 0.000011 mM for (2R)-1-(4-iodophenyl)-4-oxo-4-(1,3-thiazolidin-3-yl)butan-2-amine [Pissurlenkar 2007]; 0.0000147 mM for 4-[(2R)-2-amino-4-oxo-4-(1,3-thiazolidin-3-yl)butyl]benzonitrile [Pissurlenkar 2007]; 0.000017 mM for (3S)-1-oxo-5-phenyl-1-(1,3-thiazolidin-3-yl)pentan-3-amine [Pissurlenkar 2007]; 0.000028 mM for (2S)-1-cyclopentyl-4-oxo-4-(1,3-thiazolidin-3-yl)butan-2-amine [Pissurlenkar 2007]; 0.000033 mM for (2R)-1-cyclohexyl-4-oxo-4-(1,3-thiazolidin-3-yl)butan-2-amine [Pissurlenkar 2007]; 0.00004 mM for (2R)-4-oxo-1-pyridin-2-yl-4-(1,3-thiazolidin-3-yl)butan-2-amine [Pissurlenkar 2007]; 0.000045 mM for (2R)-4-oxo-1-pyridin-3-yl-4-(1,3-thiazolidin-3-yl)butan-2-amine [Pissurlenkar 2007]; 0.000047 mM for (2S)-1-(3-furyl)-4-oxo-4-(1,3-thiazolidin-3-yl)butan-2-amine [Pissurlenkar 2007]; 0.000051 mM for (2R)-4-oxo-1-pyridin-4-yl-4-(1,3-thiazolidin-3-yl)butan-2-amine [Pissurlenkar 2007]; 0.000054 mM for (2S,3S)-1-[(3S)-3-fluoropyrrolidin-1-yl]-3-[4-fluoro-2-(trifluoromethyl)phenyl]-1-oxobutan-2-amine [Pissurlenkar 2007]; 0.000089 mM for 7-but-2-ynyl-9-(6-methoxy-pyridin-3-yl)-6-piperazin-1-yl-7,9-dihydro-purin-8-one trifluoroacetate [Yamazaki 2006]; 0.00021 mM for 4-nitrobenzyl[(5S)-5-amino-6-oxo-6-(1-pyrrolidinyl)hexyl]carbamate [Yamazaki 2006]; 0.00000337 mM for saxagliptin (in 25 mM HEPES, 140 mM NaCl, 80 mM MgCl2, 0.5% BSA, pH 7, at 25°C) [Matsuyama-Yokono 2008]; 0.00000528 mM for vildagliptin (in 25 mM HEPES, 140 mM NaCl, 80 mM MgCl2, 0.5% BSA, pH 7, at 25°C) [Matsuyama-Yokono 2008]; 0.0000053 mM for ASP-8497 (in 25 mM HEPES, 140 mM NaCl, 80 mM MgCl2, 0.5% BSA, pH 7, at 25°C) [Matsuyama-Yokono 2008]; 0.00000996 mM for sitagliptin (in 25 mM HEPES, 140 mM NaCl, 80 mM MgCl2, 0.5% BSA, pH 7, at 25°C) [Matsuyama-Yokono 2008]; 0.000001 mM for BI 1356 [Eckhardt 2008]; 0.000001 mM for 2-(3-aminopiperidin-1-yl)-3-but-2-yn-1-yl-5-[(4-methylquinazolin-2-yl)methyl]-3,5-dihydro-4H-imidazo[4,5-d]pyridazin-4-one [Eckhardt 2008]; 0.000001 mM for 2-(3-aminopiperidin-1-yl)-3-but-2-yn-1-yl-7-methyl-5-[(4-methylquinazolin-2-yl)methyl]-3,5-dihydro-4H-imidazo[4,5-d]pyridazin-4-one [Eckhardt 2008]; 0.000001 mM for 2-[(2-aminoethyl)(methyl)amino]-3-but-2-yn-1-yl-5-[(4-methylquinazolin-2-yl)methyl]-3,5-dihydro-4H-imidazo[4,5-d]pyridazin-4-one [Eckhardt 2008]; 0.000002 mM for 2-[[(2S)-2-aminopropyl](methyl)amino]-3-but-2-yn-1-yl-5-[(4-methylquinazolin-2-yl)methyl]-3,5-dihydro-4H-imidazo[4,5-d]pyridazin-4-one [Eckhardt 2008]; 0.000002 mM for 8-(3-aminopiperidin-1-yl)-7-but-2-yn-1-yl-3-methyl-1-[(3-methylisoquinolin-1-yl)methyl]-3,7-dihydro-1H-purine-2,6-dione [Eckhardt 2008]
IC50 in Homo sapiens: 0.000003 mM for 2-(3-aminopiperidin-1-yl)-3-but-2-yn-1-yl-5-[(11S)-10,11-dihydrodibenzo[b,f][1,4]oxazepin-11-ylmethyl]-3,5-dihydro-4H-imidazo[4,5-d]pyridazin-4-one [Eckhardt 2008]; 0.000003 mM for 3-but-2-yn-1-yl-2-(1,4-diazepan-1-yl)-5-[(4-methylquinazolin-2-yl)methyl]-3,5-dihydro-4H-imidazo[4,5-d]pyridazin-4-one [Eckhardt 2008]; 0.000004 mM for 2-(3-aminopiperidin-1-yl)-3-but-2-yn-1-yl-5-[(6-methyl-1,3-benzoxazol-2-yl)methyl]-3,5-dihydro-4H-imidazo[4,5-d]pyridazin-4-one [Eckhardt 2008]; 0.000004 mM for 4-[[2-(3-aminopiperidin-1-yl)-3-but-2-yn-1-yl-4-oxo-3,4-dihydro-5H-imidazo[4,5-d]pyridazin-5-yl]methyl]naphthalene-1-carbonitrile [Eckhardt 2008]; 0.000005 mM for 2-[(3R)-3-aminopiperidin-1-yl]-3-but-2-yn-1-yl-5-[(4-methylquinazolin-2-yl)methyl]-3,5-dihydro-4H-imidazo[4,5-d]pyridazin-4-one [Eckhardt 2008]; 0.000005 mM for 2-(3-aminopiperidin-1-yl)-3-but-2-yn-1-yl-5-[(3-methylisoquinolin-1-yl)methyl]-3,5-dihydro-4H-imidazo[4,5-d]pyridazin-4-one [Eckhardt 2008]; 0.000007 mM for 2-(3-aminopiperidin-1-yl)-3-but-2-yn-1-yl-7-methyl-5-[(3-methylisoquinolin-1-yl)methyl]-3,5-dihydro-4H-imidazo[4,5-d]pyridazin-4-one [Eckhardt 2008]; 0.000013 mM for 2-(3-aminopiperidin-1-yl)-3-but-2-yn-1-yl-5-(naphthalen-1-ylmethyl)-3,5-dihydro-4H-imidazo[4,5-d]pyridazin-4-one [Eckhardt 2008]; 0.000014 mM for 2-(3-aminopiperidin-1-yl)-3-but-2-yn-1-yl-5-(10,11-dihydrodibenzo[b,f][1,4]oxazepin-11-ylmethyl)-3,5-dihydro-4H-imidazo[4,5-d]pyridazin-4-one [Eckhardt 2008]; 0.000015 mM for 8-(3-aminopiperidin-1-yl)-7-but-2-yn-1-yl-3-methyl-1-(naphthalen-1-ylmethyl)-3,7-dihydro-1H-purine-2,6-dione [Eckhardt 2008]; 0.000019 mM for 2-(3-aminopiperidin-1-yl)-3-but-2-yn-1-yl-7-methoxy-5-[(3-methylisoquinolin-1-yl)methyl]-3,5-dihydro-4H-imidazo[4,5-d]pyridazin-4-one [Eckhardt 2008]; 0.000021 mM for 2-(3-aminopiperidin-1-yl)-3-but-2-yn-1-yl-5-[(3-methylisoquinolin-1-yl)methyl]-3,5-dihydro-4H-imidazo[4,5-c]pyridin-4-one [Eckhardt 2008]; 0.000024 mM for 5-(3-aminopiperidin-1-yl)-4-but-2-yn-1-yl-N-[(3-methylisoquinolin-1-yl)methyl]-4H-1,2,4-triazole-3-carboxamide [Eckhardt 2008]; 0.000025 mM for 2-(3-aminopiperidin-1-yl)-3-but-2-yn-1-yl-5-[(11R)-10,11-dihydrodibenzo[b,f][1,4]oxazepin-11-ylmethyl]-3,5-dihydro-4H-imidazo[4,5-d]pyridazin-4-one [Eckhardt 2008]; 0.000026 mM for 2-(3-aminopiperidin-1-yl)-3-but-2-yn-1-yl-5-(2-oxo-2-phenylethyl)-3,5-dihydro-4H-imidazo[4,5-d]pyridazin-4-one [Eckhardt 2008]; 0.000052 mM for 2-(3-aminopiperidin-1-yl)-3-but-2-yn-1-yl-7-methoxy-5-(naphthalen-1-ylmethyl)-3,5-dihydro-4H-imidazo[4,5-d]pyridazin-4-one [Eckhardt 2008]
IC50 in Homo sapiens: 0.000089 mM for 2-(3-aminopiperidin-1-yl)-3-but-2-yn-1-yl-5-(naphthalen-1-ylmethyl)-3,5-dihydro-4H-imidazo[4,5-c]pyridin-4-one [Eckhardt 2008]; 0.000099 mM for 2-(3-aminopiperidin-1-yl)-1-but-2-yn-1-yl-N-[(3-methylisoquinolin-1-yl)methyl]-1H-imidazole-5-carboxamide [Eckhardt 2008]; 0.000107 mM for 2-(3-aminopiperidin-1-yl)-1-but-2-yn-1-yl-N-(naphthalen-1-ylmethyl)-1H-imidazole-5-carboxamide [Eckhardt 2008]; 0.000559 mM for 2-(3-aminopiperidin-1-yl)-4-bromo-1-but-2-yn-1-yl-N-(naphthalen-1-ylmethyl)-1H-imidazole-5-carboxamide [Eckhardt 2008]; 0.000582 mM for 2-(3-aminopiperidin-1-yl)-1-but-2-yn-1-yl-4-cyano-N-(naphthalen-1-ylmethyl)-1H-imidazole-5-carboxamide [Eckhardt 2008]; 0.003059 mM for 2-(3-aminopiperidin-1-yl)-1-but-2-yn-1-yl-N-methyl-N-(naphthalen-1-ylmethyl)-1H-imidazole-5-carboxamide [Eckhardt 2008]; 0.00002 mM for (3R)-4-[(3S)-3-amino-4-(2-oxopiperidin-1-yl)butanoyl]-3-methyl-1,4-diazepan-2-one [Liang 2008]; 0.000032 mM for 4'-[(1R)-1-amino-2-(2,5-difluorophenyl)ethyl]biphenyl-3-carboxamide [Liang 2008]; 0.00004 mM for (2S,3S)-3-[3-[2-chloro-4-(methylsulfonyl)phenyl]-1,2,4-oxadiazol-5-yl]-1-[(3S)-3-fluoropyrrolidin-1-yl]-1-oxobutan-2-amine [Liang 2008]; 0.00004 mM for (3R)-4-[(3R)-3-amino-4-(2-fluorophenyl)butanoyl]-3-methyl-1,4-diazepan-2-one [Liang 2008]; 0.000046 mM for (2R,3R)-3-[3-[2-chloro-4-(methylsulfonyl)phenyl]-1,2,4-oxadiazol-5-yl]-1-(2,4,5-trifluorophenyl)butan-2-amine [Liang 2008]; 0.000055 mM for (3R)-3-amino-4-(2,5-difluorophenyl)-1-(3-methyl-1,2,4-oxadiazol-5-yl)butan-1-one [Liang 2008]; 0.000071 mM for (2S,3S)-3-[4-(3-chloropyridin-4-yl)phenyl]-1-[(3S)-3-fluoropyrrolidin-1-yl]-1-oxobutan-2-amine [Liang 2008]; 0.000085 mM for (3R)-4-[(3R)-3-amino-4-(2-fluorophenyl)butanoyl]-3-(2,2,2-trifluoroethyl)-1,4-diazepan-2-one [Liang 2008]; 0.000098 mM for (2R)-1-(2-fluorophenyl)-4-oxo-4-[3-(trifluoromethyl)-5,6-dihydro[1,2,4]triazolo[4,3-a]pyrazin-7(8H)-yl]butan-2-amine [Liang 2008]; 0.0001 mM for 4'-[(1S,2S)-2-amino-3-[(3S)-3-fluoropyrrolidin-1-yl]-1-methyl-3-oxopropyl]biphenyl-3-carboxamide [Liang 2008]; 0.000107 mM for (1R)-1-[4-(3-chloropyridin-4-yl)phenyl]-2-(2,5-difluorophenyl)ethanamine [Liang 2008]; 0.00011 mM for (2S,3S)-1-[(3S)-3-fluoropyrrolidin-1-yl]-1-oxo-3-(4-pyridin-4-ylphenyl)butan-2-amine [Liang 2008]; 0.00012 mM for (3R)-4-[(3S)-3-amino-4-(2-oxopiperidin-1-yl)butanoyl]-3-(2,2,2-trifluoroethyl)-1,4-diazepan-2-one [Liang 2008]; 0.00012 mM for 1-[(2S)-2-amino-4-oxo-4-[3-(trifluoromethyl)-5,6-dihydro[1,2,4]triazolo[4,3-a]pyrazin-7(8H)-yl]butyl]piperidin-2-one [Liang 2008]

References:
[Lu 2007] Lu, I.L.; Tsai, K.C.; Chiang, Y.K.; Jiaang, W.T.; Wu, S.H.; Mahindroo, N.; Chien, C.H.; Lee, S.J.; Chen, X.; Chao, Y.S.; Wu, S.Y. A three-dimensional pharmacophore model for dipeptidyl peptidase IV inhibitors (2007), Eur. J. Med. Chem., 43, 1603-1611.
[Jun 2008] Jun, M.A.; Park, W.S.; Kang, S.K.; Kim, K.Y.; Kim, K.R.; Rhee, S.D.; Bae, M.A.; Kang, N.S.; Sohn, S.K.; Kim, S.G.; Lee, J.O.; Lee, D.H.; Cheon, H.G.; Kim, S.S.; Ahn, J.H. Synthesis and biological evaluation of pyrazoline analogues with beta-amino acyl group as dipeptidyl peptidase IV inhibitors (2008), Eur. J. Med. Chem., 43, 1889-1902.
[Yasuda 2006] Yasuda, N.; Nagakura, T.; Inoue, T.; Yamazaki, K.; Katsutani, N.; Takenaka, O.; Clark, R.; Matsuura, F.; Emori, E.; Yoshikawa, S.; Kira, K.; Ikuta, H.; Okada, T.; Saeki, T.; Asano, O.; Tanaka, I. E3024, 3-but-2-ynyl-5-methyl-2-piperazin-1-yl-3,5-dihydro-4H-imidazo[4,5-d]pyridazin-4-one tosylate, is a novel, selective and competitive dipeptidyl peptidase-IV inhibitor (2006), Eur. J. Pharmacol., 548, 181-187.
[Tsu 2006] Tsu, H.; Chen, X.; Chen, C.T.; Lee, S.J.; Chang, C.N.; Kao, K.H.; Coumar, M.S.; Yeh, Y.T.; Chien, C.H.; Wang, H.S.; Lin, K.T.; Chang, Y.Y.; Wu, S.H.; Chen, Y.S.; Lu, I.L.; Wu, S.Y.; Tsai, T.Y.; Chen, W.C.; Hsieh, H.P.; Chao, Y.S.; Jiaang, W.T. 2-[3-[2-[(2S)-2-Cyano-1-pyrrolidinyl]-2-oxoethylamino]-3-methyl-1-oxobutyl]-1,2,3,4-tetrahydroisoquinoline: a potent, selective, and orally bioavailable dipeptide-derived inhibitor of dipeptidyl peptidase IV (2006), J. Med. Chem., 49, 373-380.
[Lai 2007] Lai, J.H.; Wu, W.; Zhou, Y.; Maw, H.H.; Liu, Y.; Milo, L.J.; Poplawski, S.E.; Henry, G.D.; Sudmeier, J.L.; Sanford, D.G.; Bachovchin, W.W. Synthesis and characterization of constrained peptidomimetic dipeptidyl peptidase IV inhibitors: amino-lactam boroalanines (2007), J. Med. Chem., 50, 2391-2398.
[Pissurlenkar 2007] Pissurlenkar, R.R.; Shaikh, M.S.; Coutinho, E.C. 3D-QSAR studies of dipeptidyl peptidase IV inhibitors using a docking based alignment (2007), J. Mol. Model., 13, 1047-1071.
[Yamazaki 2006] Yamazaki, K.; Yasuda, N.; Inoue, T.; Nagakura, T.; Kira, K.; Shinoda, M.; Saeki, T.; Tanaka, I. 7-But-2-ynyl-9-(6-methoxy-pyridin-3-yl)-6-piperazin-1-yl-7,9-dihydro-purin-8-one is a novel competitive and selective inhibitor of dipeptidyl peptidase IV with an antihyperglycemic activity (2006), J. Pharmacol. Exp. Ther., 319, 1253-1257.
[Matsuyama-Yokono 2008] Matsuyama-Yokono, A.; Tahara, A.; Nakano, R.; Someya, Y.; Nagase, I.; Hayakawa, M.; Shibasaki, M. ASP8497 is a novel selective and competitive dipeptidyl peptidase-IV inhibitor with antihyperglycemic activity (2008), Biochem. Pharmacol., 76, 98-107.
[Eckhardt 2008] Eckhardt, M.; Hauel, N.; Himmelsbach, F.; Langkopf, E.; Nar, H.; Mark, M.; Tadayyon, M.; Thomas, L.; Guth, B.; Lotz, R. 3,5-Dihydro-imidazo[4,5-d]pyridazin-4-ones: a class of potent DPP-4 inhibitors (2008), Bioorg. Med. Chem. Lett., 18, 3158-3162.
[Liang 2008] Liang, G.B.; Qian, X.; Biftu, T.; Singh, S.; Gao, Y.D.; Scapin, G.; Patel, S.; Leiting, B.; Patel, R.; Wu, J.; Zhang, X.; Thornberry, N.A.; Weber, A.E. Discovery of new binding elements in DPP-4 inhibition and their applications in novel DPP-4 inhibitor design (2008), Bioorg. Med. Chem. Lett., 18, 3706-3710.